ikarugamycin biosynthetic gene cluster from Streptomyces sp. ZJ306 (MIBiG BGC0001435)

Organism: Streptomyces sp. ZJ306 (NCBI taxon 1469403)
Biosynthetic class: NRPS, Type I (thioesterases AJD77023.1 (Type I); release by hydrolysis); PKS, Iterative type I
Locus: KF954512.1. Evidence linking the locus to the compound: Heterologous expression
Annotation: completeness complete, quality questionable.

Compounds
ikarugamycin: C29H38N2O4, 478.2832 Da; SMILES [H][C@]12C[C@@H](C)[C@@H](CC)[C@]1([H])C=C[C@]1([H])[C@H]3C\C=C/C(=O)NCCC[C@@H]4NC(=O)C(=C4O)C(=O)\C=C\[C@@H]3C[C@]21[H]; bioactivity: antibacterial, antifungal; structure evidence: Mass spectrometry; database ids npatlas:NPA03249, pubchem:101647494

Please note that I was  not involved in the studies on the mechanism and genes involved in the biosynthesis of Ikarugamycin, I am submitting this entry as part of study on the evolution of polycyclic tetramate macromalctams.

Genes, in cluster order
AJD77019.1 (269 aa, - strand): hydroxylase
AJD77020.1 (251 aa, - strand): deacetylase. predicted role: biosynthetic, additional
AJD77021.1 (123 aa, + strand): hypothetical protein
AJD77022.1 (193 aa, + strand): hypothetical protein
AJD77023.1 (3124 aa, + strand): IkaA. predicted role: biosynthetic; domain order PKS_KS(Hybrid-KS) - PKS_AT - PKS_DH - PKS_KR - PKS_PP - Condensation_LCL - AMP-binding - PP-binding - Thioesterase
AJD77024.1 (610 aa, + strand): IkaB. predicted role: biosynthetic, additional
AJD77025.1 (354 aa, + strand): IkaC. predicted role: biosynthetic, additional; domain order PKS_ER
AJD77026.1 (156 aa, - strand): GCN5-related N-acetyltransferase. predicted role: biosynthetic, additional
AJD77027.1 (242 aa, - strand): hypothetical protein. predicted role: biosynthetic; domains PF13471
AJD77028.1 (602 aa, - strand): asparagine synthase. predicted role: biosynthetic; domains Asn_synthase
AJD77029.1 (435 aa, + strand): transcriptional regulator
AJD77030.1 (131 aa, - strand): ABC transporter
AJD77031.1 (454 aa, + strand): hypothetical protein. predicted role: biosynthetic, additional
AJD77032.1 (247 aa, + strand): hypothetical protein
AJD77033.1 (191 aa, + strand): putative membrane transport protein. predicted role: biosynthetic, additional
AJD77034.1 (160 aa, + strand): putative acetyltransferase
AJD77035.1 (466 aa, - strand): cytochrome P450. predicted role: biosynthetic, additional; domains p450
AJD77036.1 (672 aa, - strand): putative alpha-glucosidase
AJD77037.1 (834 aa, + strand): phosphoketolase
AJD77038.1 (292 aa, - strand): helix-turn-helix domain-containing protein
AJD77039.1 (184 aa, - strand): membrane protein
AJD77040.1 (365 aa, + strand): NAD-dependent epimerase/dehydratase. predicted role: biosynthetic, additional
AJD77041.1 (184 aa, + strand): RNA polymerase, sigma-24 subunit. predicted role: regulatory
AJD77042.1 (290 aa, + strand): hypothetical protein
AJD77043.1 (283 aa, + strand): hypothetical protein

References: PMID 24519911, PMID 24706593